Beta-alanine biosynthesis in Arabidopsis thaliana (Mouse-ear cress)

Class: Amino-acid biosynthesis

Member: Dihydropyrimidine dehydrogenase (NADP(+)), chloroplastic, gene PYD1 (At3g17810), UniProt Q9LVI9, EC 1.3.1.2
  uracil + NADPH + H(+) => 5,6-dihydrouracil + NADP(+) [RHEA:18093]
  thymine + NADPH + H(+) => 5,6-dihydrothymine + NADP(+) [RHEA:58284]
  Cofactors: FMN, [4Fe-4S] cluster
  Location: Plastid, chloroplast
  Evidence for the pathway: curator inference
Member: Dihydropyrimidinase, gene PYD2 (At5g12200), UniProt Q9FMP3, EC 3.5.2.2
  5,6-dihydrouracil + H2O => 3-(carbamoylamino)propanoate + H(+) [RHEA:16121] PMID:19413687
  5,6-dihydrothymine + H2O => 3-(carbamoylamino)-2-methylpropanoate + H(+) [RHEA:37335] PMID:19413687
  Cofactors: Zn(2+)
  Location: Endoplasmic reticulum
  Function: Catalyzes the second step of the reductive pyrimidine degradation, the reversible hydrolytic ring opening of dihydropyrimidines. Can catalyze the ring opening of 5,6-dihydrouracil to N-carbamoyl-alanine and of 5,6-dihydrothymine to N-carbamoyl-amino isobutyrate. Involved in the recycling of nitrogen from nucleobases to general nitrogen metabolism.
  Evidence for the pathway: curator inference
Member: Beta-ureidopropionase, gene PYD3 (At5g64370), UniProt Q8H183, EC 3.5.1.6
  3-(carbamoylamino)propanoate + H2O + 2 H(+) = beta-alanine + NH4(+) + CO2 [RHEA:11184] PMID:11161056, PMID:19413687
  3-(carbamoylamino)-2-methylpropanoate + H2O + 2 H(+) = (R)-3-amino-2-methylpropanoate + NH4(+) + CO2 [RHEA:37339]
  Location: Cytoplasm
  Evidence for the pathway: experimental (PMID:11161056, PMID:19413687)
